Caption: On the basis of the isotope labeling patterns, the genetic analysis, and the enzymatic studies, a reasonable biosynthetic pathway for the formation of the aziridine carboxylate starter unit can now be formulated (). The reaction is initiated by AzicM-catalyzed activation of the β-carboxylate group of either D- or L-aspartate (10) as an adenylate, which then serves as the aminoacyl donor for the carrier protein AzicP. The AzicP-linked aspartate (21), with a free α-carboxylate group, is the substrate for the PLP-dependent decarboxylase, AzicN. After decarboxylation, the resulting AzicP-tethered β-alanine (22) is oxidized by a P450 (AzicO2) or flavin-dependent (AzicO1 or O6) monooxygenase to the AzicP-tethered isoserine (23). Cyclization of the resulting isoserine, which has a β-aminoalcohol moiety, may occur through an intramolecular SN2 reaction leading to the displacement of the hydroxyl group by the amino group to generate the aziridine carboxyl starter unit (24). However, the identity of the enzyme catalyzing the last cyclization step is not immediately apparent. An alternative route (see ) involving the activation of the α-carboxylate of aspartate is less likely, as AzicN would be required to catalyze the decarboxylation of a β-carboxylate.
Paper: Biosynthetic Studies of Aziridine Formation in Azicemicins. Yasushi Ogasawara, et al. J Am Chem Soc. ;131(50):18066-18068. PMC2796913, SF2
Pathway figure: On the basis of the isotope labeling patterns, the genetic analysis, and the enzymatic studies, a reasonable biosynthetic pathway for the formation of the aziridine carboxylate starter unit can now be formulated ()
